# tyrosine phenol-lyase
EC 4.1.99.2
Class: Lyases > Carbon-carbon lyases > Other carbon-carbon lyases
Systematic name: L-tyrosine phenol-lyase (deaminating; pyruvate-forming)
Also called: beta-tyrosinase; L-tyrosine phenol-lyase (deaminating)

## Reaction
  L-tyrosine + H2O = phenol + pyruvate + NH3 (overall reaction)
  (1a) L-tyrosine = phenol + 2-aminoprop-2-enoate
  (1b) 2-aminoprop-2-enoate = 2-iminopropanoate (spontaneous)
  (1c) 2-iminopropanoate + H2O = pyruvate + NH3 (spontaneous)

## Reactions in KEGG
  2-Iminopropanoate + H2O <=> Pyruvate + Ammonia (R11099)
  Dehydroalanine <=> 2-Iminopropanoate (R11100)
  L-Tyrosine + H2O <=> Phenol + Pyruvate + Ammonia (R00728)
  L-Tyrosine <=> Phenol + Dehydroalanine (R12759)

## Substrates
  L-tyrosine; H2O; 2-aminoprop-2-enoate; 2-iminopropanoate

## Products
  phenol; pyruvate; NH3; 2-aminoprop-2-enoate; 2-iminopropanoate

## Pathways
  Tyrosine metabolism (map00350)

## Comment
  A pyridoxal-phosphate protein. The enzyme cleaves a carbon-carbon bond, releasing phenol and an unstable enamine product that tautomerizes to an imine form, which undergoes a hydrolytic deamination to form pyruvate and ammonia. The latter reaction, which can occur spontaneously, can also be catalysed by EC 3.5.99.10, 2-iminobutanoate/2-iminopropanoate deaminase. The enzyme also slowly catalyses similar reactions with D-tyrosine, S-methyl-L-cysteine, L-cysteine, L-serine and D-serine.

## Orthologs
  tyrosine phenol-lyase (K01668)

## History
  EC 4.1.99.2 created 1972

## References
  Kumagai H et al. Tyrosine phenol lyase. I. Purification, crystallization, and properties. J Biol Chem 245:1767-72 (1970) PMID:4908868
  Kumagai H et al. Tyrosine phenol lyase. II. Cofactor requrements. J Biol Chem 245:1773-7 (1970) PMID:4908869
